A KEGG ortholog group

Reactions catalysed
  ent-Sandaracopimaradien-3beta-ol + [Reduced NADPH---hemoprotein reductase] + Oxygen <=> Oryzalexin E + [Oxidized NADPH---hemoprotein reductase] + H2O (R11657)

Pathways
  Diterpenoid biosynthesis (map00904)
  Biosynthesis of secondary metabolites (map01110)

Functional classification
  KEGG Orthology (KO) > Brite Hierarchies > Protein families: metabolism > Cytochrome P450
  Enzymes > 1. Oxidoreductases > 1.14  Acting on paired donors, with incorporation or reduction of molecular oxygen > 1.14.14  With reduced flavin or flavoprotein as one donor, and incorporation of one atom of oxygen into the other donor > 1.14.14.122  this ortholog
  Cytochrome P450 > Cytochrome P450, plant type > CYP76 family

Name of this ortholog: oryzalexin E synthase
KEGG ortholog K21718
Symbol: CYP76M6
EC: 1.14.14.122

Genes in model organisms
  Oryza sativa japonica (Japanese rice): CYP76M6

Cross-references
  GO: 0102597

References
  Wu Y et al. Picking sides: distinct roles for CYP76M6 and CYP76M8 in rice oryzalexin biosynthesis. Biochem J 454:209-16 (2013) doi:10.1042/BJ20130574
